Curated chemical-gene interactions, Comparative Toxicogenomics Database
Organism: Sus scrofa

The compound results in increased activity of protein:
- ADRA1B, ADRA1D (PMID 19376108)

Interactions in context:
- C5 protein affects the susceptibility to the compound (PMID 10750764)

Effects on cell and tissue processes:
- the compound inhibits the reaction [Nitroglycerin results in decreased regulation of blood pressure], in Blood Vessels (PMID 103419)

Compound: Phenylephrine (MeSH D010656)
